Candidate Homo sapiens genes, from OCR of the figure and alias matching: UCN, SFRP4, ELAVL1, SUMO1, CRHBP, LIFR, HIF1A, WNT4, HAPLN1, DVL2, TUBA3E, DBF4, UBL4A, CRHR2, RHOA, NR3C1, ARHGEF2, FBXO32, ARR3, VDAC3, PLEKHF2, MYH6, SMOC2, GRB2, RPSA, THBS4, MATN2, PXN, CD47, BANF1, TINF2, GNMT, GGA1, HRAS, CCND3, KRAS, ADIPOQ, PRKCD, RICTOR, CCND1, MTOR, PRKAG2, PRKCH, MYC, PRKAB2, RELA, INHBA, MOG, ENG, LEFTY2, LEF1, TNF, JUND, TES, FOS
Candidate Mus musculus genes, from OCR of the figure and alias matching: Ucn, Sfrp4, Elavl1, Sumo1, Crhbp, Lifr, Hif1a, Wnt4, Hapln1, Dvl2, Dbf4, Ubl4a, Crhr2, Rhoa, Nr3c1, Pt, Arhgef2, Fbxo32, Arr3, Vdac3, Plekhf2, Myh6, Smoc2, Grb2, Rpsa, Thbs4, Matn2, Pxn, Cd47, Banf1, Tinf2, Gnmt, Gga1, Hras, Ccnd3, Jak2, Kras, Adipoq, Prkcd, Rictor, Ccnd1, Mtor, Prkag2, Prkch, Myc, Prkab2, Rela, Inhba, Mog, Eng, Lefty2, Lef1, Tnf, Jund, Tes, Ng, tip, Fos

Caption: (A) Network of Common Cardiomyopathy regulated genes. Genes commonly upregulated or down-regulated in multiple cardiomyopathy datasets, including RCM, are shown. Genes were connected via protein-protein, pathway, or ChIP-Chip interactions from the NetPerspective algorithm in AltAnalyze. Genes connected by the shortest path among the 14 commonly regulated genes (bold text) are shown, with those up-regulated in RCM vs. non-failing hearts in red and those down-regulated in blue. (B) Oncostatin M (OSM) pathway, highlighting the downstream regulation of the janus kinase/signal transducer and activator of transcription (JAK/STAT) pathway, with the pathway components up-regulated in RCM vs. non-failing hearts in red and those down-regulated in blue. (C) Transforming growth factor beta (TGFβ) signaling pathway highlighting activation of tumor necrosis factor-alpha (TNF), with the pathway components up-regulated in RCM vs. non-failing hearts in red and those down-regulated in blue.
Paper: Molecular Characterization of Pediatric Restrictive Cardiomyopathy from Integrative Genomics. Tara N. Rindler, et al. Sci Rep. 2017;7:39276. PMC5241776, F2
Pathway figure: Molecular Characterization of Pediatric Restrictive Cardiomyopathy from Integrative Genomics
